# GPR139
Organism: Homo sapiens
Identifier: Q6DWJ6
Protein name: Probable G protein-coupled receptor 139

Regulation collected from pathway and interaction resources:
1. 6140 acts on GPR139 [Guide2Pharma; PMID 24826842]
2. 6305 acts on GPR139 [Guide2Pharma; PMID 26349500]

Intercellular roles and location: cell surface, extracellular, plasma membrane, plasma membrane transmembrane, receptor, transmembrane